MNXR99344: Beta oxidation of fatty acid

Reaction: NADH (MNXM10) + (6Z,9Z,12Z,15Z)-octadecatetraenoyl-CoA (MNXM1103967) + acetyl-CoA (MNXM1104266) + H(+) (MNXM1) = (5Z,8Z,11Z,14Z,17Z)-eicosapentaenoyl-CoA (MNXM1105681) + CoA (MNXM727276) + NAD(+) (MNXM8) + H2O (WATER)
Mass and charge balanced.
Compounds:
- NADH (MNXM10; chebi:57945), C21H27N7O14P2, charge -2, SMILES NC(=O)C1=CN([C@@H]2O[C@H](COP(=O)([O-])OP(=O)([O-])OC[C@H]3O[C@@H](N4C=NC5=C4N=CN=C5N)[C@H](O)[C@@H]3O)[C@@H](O)[C@H]2O)C=CC1
- (6Z,9Z,12Z,15Z)-octadecatetraenoyl-CoA (MNXM1103967; chebi:71489), C39H58N7O17P3S, charge -4, SMILES CC/C=C\C/C=C\C/C=C\C/C=C\CCCCC(=O)SCCNC(=O)CCNC(=O)[C@H](O)C(C)(C)COP(=O)([O-])OP(=O)([O-])OC[C@H]1O[C@@H](N2C=NC3=C2N=CN=C3N)[C@H](O)[C@@H]1OP(=O)([O-])[O-]
- acetyl-CoA (MNXM1104266; chebi:57288), C23H34N7O17P3S, charge -4, SMILES CC(=O)SCCNC(=O)CCNC(=O)[C@H](O)C(C)(C)COP(=O)([O-])OP(=O)([O-])OC[C@H]1O[C@@H](N2C=NC3=C2N=CN=C3N)[C@H](O)[C@@H]1OP(=O)([O-])[O-]
- H(+) (MNXM1; mnx:PROTON), H, charge 1, SMILES [H+]
- (5Z,8Z,11Z,14Z,17Z)-eicosapentaenoyl-CoA (MNXM1105681; chebi:73862), C41H60N7O17P3S, charge -4, SMILES CC/C=C\C/C=C\C/C=C\C/C=C\C/C=C\CCCC(=O)SCCNC(=O)CCNC(=O)[C@H](O)C(C)(C)COP(=O)([O-])OP(=O)([O-])OC[C@H]1O[C@@H](N2C=NC3=C2N=CN=C3N)[C@H](O)[C@@H]1OP(=O)([O-])[O-]
- CoA (MNXM727276; chebi:57287), C21H32N7O16P3S, charge -4, SMILES CC(C)(COP(=O)([O-])OP(=O)([O-])OC[C@H]1O[C@@H](N2C=NC3=C2N=CN=C3N)[C@H](O)[C@@H]1OP(=O)([O-])[O-])[C@@H](O)C(=O)NCCC(=O)NCCS
- NAD(+) (MNXM8; chebi:57540), C21H26N7O14P2, charge -1, SMILES NC(=O)C1=CC=C[N+]([C@@H]2O[C@H](COP(=O)([O-])OP(=O)([O-])OC[C@H]3O[C@@H](N4C=NC5=C4N=CN=C5N)[C@H](O)[C@@H]3O)[C@@H](O)[C@H]2O)=C1
- H2O (WATER; mnx:WATER), H2O, charge 0, SMILES [H]O[H]

The same reaction in each source database:
- BiGG FAOXC2051843m (Beta oxidation of fatty acid): Acetyl-CoA + H+ + Nicotinamide adenine dinucleotide - reduced + Stearidonyl coenzyme A = Coenzyme A + H2O H2O + Nicotinamide adenine dinucleotide + Timnodonyl coenzyme A
- BiGG FAOXC2051843x (Beta oxidation of long chain fatty acid): Acetyl-CoA + H+ + Nicotinamide adenine dinucleotide - reduced + Stearidonyl coenzyme A = Coenzyme A + H2O H2O + Nicotinamide adenine dinucleotide + Timnodonyl coenzyme A
- VMH FAOXC2051843m: Water + Nicotinamide adenine dinucleotide + Coenzyme A + timnodonyl coenzyme A => h + Nicotinamide adenine dinucleotide - reduced + Acetyl-CoA + stearidonyl coenzyme A
- VMH FAOXC2051843x: Nicotinamide adenine dinucleotide + Coenzyme A + Water + timnodonyl coenzyme A => h + Nicotinamide adenine dinucleotide - reduced + Acetyl-CoA + stearidonyl coenzyme A
